TOPORS (topoisomerase I binding, arginine/serine-rich, E3 ubiquitin protein ligase)
Signalling relations curated in SPIKE. Organism: Homo sapiens.

Member of: SUMO ligases (family); SUMO E3 ligases (family)
Interacts with: TP53 (IP) [PMID 16713569, 17290218]; UBE2J1 (Y2H) [PMID 19690564]; CASP8 (IP) [PMID 17290218]; ZMYND10 (Y2H) [PMID 19690564]; UBE2I (IP) [PMID 16713569]; UBE2D3 (Y2H) [PMID 19690564]; UBE2D2 (Y2H) [PMID 19690564]; UBE2D1 (Y2H) [PMID 19690564]; UBE2D4 (Y2H) [PMID 19690564]; UBE2L6 (Y2H) [PMID 19690564]; SNIP1 (Y2H) [PMID 15231748]